MNXR182793: TrnRxn_cpd24444

Reaction: phosphorothioic O,O,O-acid [side 1] = phosphorothioic O,O,O-acid [side 2]
Mass and charge balanced. Transport between compartments.
Compounds:
- phosphorothioic O,O,O-acid (MNXM75189; chebi:46611), H3O3PS, charge 0, SMILES [H]OP(=S)(O[H])O[H]

The same reaction in each source database:
- ModelSEED rxn39189 (TrnRxn_cpd24444): phosphorothiolate [inside] = phosphorothiolate [outside]
